# Transferred to 1.7.2.5
EC 1.7.99.7
Class: Oxidoreductases > Acting on other nitrogenous compounds as donors > With unknown physiological acceptors

Comment
* Transferred entry: nitric-oxide reductase. Now EC 1.7.2.5 nitric oxide reductase (cytochrome c)

History
* EC 1.7.99.7 created 1992, modified 1999, deleted 2011
